Enzyme: Transferred to 7.4.2.3
EC 3.6.3.51
Class: Hydrolases > Acting on acid anhydrides > Acting on acid anhydrides to catalyse transmembrane movement of substances

[Comment]
- Transferred entry: mitochondrial protein-transporting ATPase. Now EC 7.4.2.3, mitochondrial protein-transporting ATPase

[History]
- EC 3.6.3.51 created 2000, deleted 2018
